DACT1 (Homo sapiens): relations recorded in Comparative Toxicogenomics Database
Gene-to-gene relations here were derived automatically, often by joining two papers through a shared chemical. They need not mean that one gene acts on the other.

DACT1 has its expression controlled by ESR2 [PMID 19059307]; INS [PMID 28628672]; NOG [PMID 27188386]; TGFB1 [PMID 30165855].
DACT1 is affected by 17beta-estradiol [PMID 17404688, 20660070, 30165855]; 3-isobutyl-1-methyl-7H-xanthine [PMID 28628672]; 5-aza-2'-deoxycytidine [PMID 18538736]; 8-Br-cAMP [PMID 22079614]; Arsenic Trioxide [PMID 21176356, 27829220]; CGP 52608 [PMID 28238834]; Dasatinib [PMID 20579391]; N(alpha)-methyl-L-tryptophan [PMID 31054353]; S-(1,2-dichlorovinyl)-L-cysteine [PMID 35811015]; Selenium [PMID 19244175]; Vitamin E [PMID 19244175]; aflatoxin B1 [PMID 20106945, 22100608]; all-trans-retinoic acid [PMID 20488242, 21934132]; aristolochic acid A [PMID 33212167]; belinostat [PMID 26272509, 27188386]; benzo[a]pyrene [PMID 19770486, 27901495, 32234424, 35870112]; bis(2-ethylhexyl) phthalate [PMID 31163220]; bisphenol A [PMID 20170705, 30816183]; butanal [PMID 26079696]; cisplatin [PMID 27392435]; clothianidin [PMID 31626844]; cyclosporin A [PMID 19770486, 27989131]; dexamethasone [PMID 25047013, 28628672]; dorsomorphin [PMID 27188386]; doxorubicin [PMID 29803840].
DACT1 is affected by entinostat [PMID 26272509, 27188386]; ethanol [PMID 28986285]; flame retardant [PMID 27219277]; indometacin [PMID 28628672]; lipopolysaccharide [PMID 35811015]; nickel atom [PMID 25583101]; nickel sulfate [PMID 22714537]; panobinostat [PMID 26272509, 27188386]; paracetamol [PMID 29067470]; phenylmercury acetate [PMID 26272509, 27188386]; potassium chromate [PMID 22714537]; progesterone [PMID 17404688, 20660070]; raloxifene hydrochloride [PMID 19059307]; silicon dioxide [PMID 25895662]; sodium arsenite [PMID 22714537, 29301061, 37682722]; sunitinib [PMID 31533062]; tamoxifen [PMID 19059307]; trichostatin A [PMID 24935251, 26272509, 27188386]; valproic acid [PMID 23179753, 24383497, 24535564, 24935251, 26272509, 27188386 and 2 more]; vorinostat [PMID 26272509, 27188386].
DACT1 is in a complex with RORA.